Pathway figure: Biosynthesis of BRs in plants
Paper: Understanding the Brassinosteroid-Dependent Environmental Adaption in Brassicaceae Plants. Zhenni Lu, et al. Plants (Basel). 2025 May;14(10). PMC12114829, F1
Candidate Homo sapiens genes, from OCR of the figure and alias matching: H1-6, MPO, CP, PTS

Caption: The biosynthesis of BRs in plants. (A) the generation of brassinosteroid precursors, specifically FPP, which includes the following steps: (1) Two molecules of A-CoA are condensed to form AA-CoA, a process catalyzed by acetoacetyl-CoA thiolase (AACT). (2) AA-CoA then combines with another molecule of A-CoA to produce HMG-CoA, catalyzed by HMG-CoA synthase (HMGCS). (3) HMG-CoA is subsequently reduced to mevalonate (MVA) by HMG-CoA reductase (HMGR), utilizing two molecules of NADPH. (4) MVA undergoes three consecutive phosphorylation reactions, catalyzed by mevalonate kinase (MK), phosphomevalonate kinase (PMK), and mevalonate diphosphate decarboxylase (MPD), to IPP. (5) IPP is partially converted to dimethylallyl diphosphate (DMAPP) by IPI. Finally, IPP and DMAPP are condensed by prenyltransferases (PTS) to form the brassinosteroid precursor FPP; (B) The generation of Campesterol, which involves: (1) The condensation of two molecules of FPP to form squalene (Sqn), catalyzed by squalene synthase (SQS). (2) Sqn is then oxidized to 2,3-oxidosqualene by squaleneepoxidase (SQE). (3) 2,3-Oxidosqualene is converted to cycloartenol by cycloartenol synthase (CAS). (4) Cycloartenol (Cycloart) undergoes a series of demethylation, dehydrogenation, and isomerization reactions to ultimately form campesterol (Cmpt); (C) The generation of BRs, which can occur through two pathways: (1) The CN-dependent pathway, which includes: (a) Cmpt is reduced to CN by 5α-reductase (DET2). (b) CN is hydroxylated at the C-22 position by C-22 hydroxylase (DWF4/CYP90B1) to form 22-hydroxycampestanol (22-OH-Cmpt). (c) 22-OH-Cmpt is further hydroxylated at the C-23 position by C-23 hydroxylase (ROT3/CYP90D1) to form 22,23-dihydroxycampestanol (22,23-OH-Cmpt). (d) 22,23-OH-Cmpt is oxidized at the C-6 position by C-6 oxidase (BR6ox/CYP85A1/A2) to form CS. (e) CS is further modified to form the bioactive R. (2) The non-CN-dependent pathway, which includes: (a) CN is directly hydroxylated at the C-22 position by DWF4/CYP90B1 to form 22-OH-Cmpt. (b) 22-OH-Cmpt is oxidized at the BR6ox/CYP85A1/A2 to form 22-OHCmpt. (c) 22-OHCmpt undergoes a series of modifications to ultimately form the bioactive BR
